Reaction: UDP-D-xylose + 2-(Pyridin-2-ylamino)ethyl beta-D-glucopyranoside <-> UDP + 2-(Pyridin-2-ylamino)ethyl 3-O-alpha-D-xylopyranosyl-beta-D-glucopyranoside (SABIO-RK)
MetaNetX Reaction: MNXR131490

Bos taurus: UDP-D-xylose:beta-D-glucoside alpha-1,3-D-xylosyltransferase (EC 2.4.2.42). Source: Purification and substrate specificity of UDP-D-xylose:beta-D-glucoside alpha-1,3-D-xylosyltransferase involved in the biosynthesis of the Xyl alpha1-3Xyl alpha1-3Glc beta1-O-Ser on epidermal growth factor-like domains (PMID 17317689).
  UDP-D-xylose + 2-(Pyridin-2-ylamino)ethyl beta-D-glucopyranoside => UDP + 2-(Pyridin-2-ylamino)ethyl 3-O-alpha-D-xylopyranosyl-beta-D-glucopyranoside; tissue liver; activated by Mn2+; rate law Michaelis-Menten; pH 7.2, 37 °C; Vmax 5.556e-10 mol s^-1 g^-1, concentration(UDP-D-xylose) 0.0013 M, concentration(Mn2+) 0.02 M, Km(2-(Pyridin-2-ylamino)ethyl beta-D-glucopyranoside) 0.0042 M, concentration(2-(Pyridin-2-ylamino)ethyl beta-D-glucopyranoside) 5e-05 to 0.005 M